Pathway figure: Schematic model on the contribution of DUSP3-NPM axis to p53 actions in the maintenance of genomic stability
Paper: Nucleophosmin Protein Dephosphorylation by DUSP3 Is a Fine-Tuning Regulator of p53 Signaling to Maintain Genomic Stability. Lilian C. Russo, et al. Front Cell Dev Biol. 2021;9:624933. PMC7991746, FIGURE 6
Possible Homo sapiens genes, matched automatically to the figure's text: DUSP3, NPM1, CDKN2A, MDM2, DDR1, DDR2

Caption: Schematic model on the contribution of DUSP3-NPM axis to p53 actions in the maintenance of genomic stability. Under conditions of cellular homeostasis, the NPM present in the nucleoli is constantly interacting with and being dephosphorylated by DUSP3 on residues Y29, Y67, and Y271. In the absence of DUSP3, these three residues remain phosphorylated and favor the dissociation equilibrium of NPM homo-oligomerization and/or its association with ARF, therefore promoting an early nucleoplasmic translocation of monomeric NPM and ARF. Once in the nucleoplasm, these two proteins can induce the dissociation of the HDM2-p53 interaction through the individual binding to one or the other protein. This mitigates the process of p53 degradation (via proteasome), increasing its half-life and, therefore, allowing its phosphorylation in Ser15 (through kinases of the PIKK family) that subsequently increase its transcriptional activity. Therefore, as previously reported in a DUSP3 deficiency scenario, the greater p53 activation modulates the downstream pathway to regulate cellular responses to genotoxic stress, causing cell cycle arrest associated with the absence or insufficient DNA repair, followed by senescence and reduced cell proliferation/survival (; ; ).
